Role of IIS signaling pathway in reproduction and its longevity Schematic diagram elicits that IIS is actively involved in reproductive function and lifespan in C
Role of Dietary Amino Acids and Nutrient Sensing System in Pregnancy Associated Disorders. Tarique Hussain, et al. Front Pharmacol. 2020;11:586979. PMC7783402, F2

Role of IIS signaling pathway in reproduction and its longevity Schematic diagram elicits that IIS is actively involved in reproductive function and lifespan in C. elegans D. melanogaster or mice. In brief, ILP receptor binds with transmembrane for IIS tyrosine kinase receptor (DAF-2 in C. elegans), that autophosphorylates and recruits and finally stimulating key substrates, through different channels directly or via receptor substrate intermediate. Once the simulation of PI3k/Akt branch of IIS (left) takes place, it converts PI(4,5)P2 into second messenger PI(3,4,5)P3; which are negatively regulated by phospholipid phosphatases such as the PI3-phosphatase PTEN. Activation of PI (3,4,5) P3 causes recruitment 3-phosphoinositide–dependent protein kinase-1 (PDPK1) and its substrate, Akt/protein kinase B. Once the Akt pathway stimulates different cellular substrates not mentioned here, consisting of Rab-GTPase–activating protein AS160, glycogen synthase kinase-3, and TSC1/TSC2. The Akt is a key regulator of FoxO transcription factor (DAF-16 in C. elegans); that phosphorylates by Akt resulting in inhibition of transcriptional activity through bringing Akt back into the cytoplasm. On the other hand, Ras/MAPK branch of IIS (right), binds with adaptor protein Grb2 and the guanine nucleotide exchange protein Son of sevenless (SOS) to the activated IIS receptor, either directly or through docking protein, and hence it allows SOS to catalyze from inactive GDP-bound Ras to active GTP-bound Ras. The stimulation of small GTPase Ras activates of the serine/threonine kinase Raf, that leads to stepwise phosphorylation and activation of MEK1/MEK2 and then ERK1/ERK2. While the stimulation of ERK1 phosphorylates numerous cellular and nuclear substrates not display here, RSK and ELK1. Green color shows phosphorylation (kinase activity), whereas, (orange color) highlight dephosphorylating (phosphatase activity).

Text mining of the figure suggests these Homo sapiens genes: PTEN, GRB2, PDPK1
